NS1738
Type: synthetic organic

Targets:
nicotinic acetylcholine receptor α3 subunit [CHRNA3] (channel blocker, non-selective; human; α3β4; PMID 17625074)
nicotinic acetylcholine receptor α4 subunit [CHRNA4] (channel blocker, non-selective; human; α4β2; PMID 17625074)
nicotinic acetylcholine receptor α7 subunit [CHRNA7] (allosteric modulator, positive, non-selective; human; (α7)5:Type 1; also blocks α3β4 and α4β2; PMID 17625074)